# Annexin A8-like protein 1 (gene ANXA8L1, UniProt Q5T2P8, HMDBP07467, locus 10q11.22)

Organism: Homo sapiens
General function: Involved in calcium ion binding
Domains: Annexin (PF00191)

## Associated metabolites
Calcium

## Gene Ontology
Function: calcium-dependent phospholipid binding; ion binding; phospholipid binding; lipid binding; calcium ion binding; binding; metal ion binding; cation binding

## References
PMID 15164054